Sec61b (MGI:MGI:1913462)
GO-CAM causal activity model. Organism: Mus musculus.

Annotated activities:
- Sec61b has ribosome binding [direct assay: PMID 16705175]
Other statements:
- Sec61b (located in endoplasmic reticulum) [direct assay: PMID 23439682]
- Sec61b (located in membrane) [sequence orthology: PMID 22375059]